zranb2 (ZFIN:ZDB-GENE-040426-2743)
Organism: Danio rerio
Type: Gene Ontology causal activity model

Annotated activities:
- zranb2 has lipid antigen binding [direct assay: PMID 26740623]
- zranb2 has lipopolysaccharide binding [direct assay: PMID 26740623]
- zranb2 acts causally upstream of or within defense response to bacterium [direct assay: PMID 26740623]